Regulon: sigF regulon
Species: Bacillus subtilis 168
Database: CoryneRegNet 7
Regulator gene: BSU_23450, RNA polymerase sporulation-specific sigma factor (sigma-F)

Targets (23):
- csfB (BSU_00240), forespore-specific anti-sigma factor: experimental (DBTBS), PMID 8759874
Operon starting at BSU_23480
  - dacF (BSU_23480), D-alanyl-D-alanine carboxypeptidase (penicilin binding protein): site GGCGTATAAAACCATCACGCTTGGAAAAAATAAAAAGGAT, experimental (DBTBS), PMID 1629150, 8021191
Operon starting at BSU_33050
  - gerAA (BSU_33050), component of the GerA germination receptor: site CACAGTATATCATTTTTTTAACAGGAAAAGATAACCTCTAC, experimental (DBTBS), PMID 2110996
- spoIVB (BSU_24230), regulatory membrane-associated serine protease: site CAGTTATAAATAAGCCGTCAGAAGGCAAAATTAAATGATGTA, experimental (DBTBS), PMID 9004507
Operon starting at BSU_18020
  - sspN (BSU_18020), small acid-soluble spore protein: site GTATTCATGTTTACCCCTCCTTTTGAGAAACCTATCTGTTGA, experimental (DBTBS), PMID 10333516
- yhcN (BSU_09150), putative germination lipoprotein: site TTTGCATGCATAATTAAAGCCAGTTAGAAAAACCTATAAGTAAAGTGATAAAGGAGGAA, experimental (DBTBS), PMID 9611260
- yhfM (BSU_10280), hypothetical protein: site TTAAGCATGGAAACCCCGATCGCTGGGAAAACTAACAATGTTTGGAGTGATGCAAATG, experimental (DBTBS), PMID 16497325
Operon starting at BSU_14950
  - ylbB (BSU_14950), putative enzyme: site CTCCTTATAAAAATTACCTTTCCTGACAATCATAGTATGAAAGCGTT, experimental (DBTBS), PMID 16497325
- yqzG (BSU_24650), hypothetical protein: site AAATGCATATCCCATTATTATTTGGTAATAATAAACAAAGAAAGGGTGACAGCATG, experimental (DBTBS), PMID 16497325
Operon starting at BSU_29510
  - ytfI (BSU_29510), conserved sporulation-related protein: site CCGGGTTTATTTTTTTAGGAATTGGCGATAATGCTCCTAGAGGAAGTGAAGAATATG, experimental (DBTBS), PMID 16497325, 12480901
Operon starting at BSU_27760
  - bofC (BSU_27750), bypass of forespore C, intercompartmental signaling factor: site ATAAAACGGTTAAGCAGTAGCCTCTTTGGTCAAACTAATCATAAACG, experimental (DBTBS), PMID 9025289
- gpr (BSU_25540), spore germination protease: site TTTAGCATGATTTATTCAGCAAATGGCAACAATATAGGTACT, experimental (DBTBS), PMID 1840582
- katX (BSU_38630), major catalase in spores: site GCTGTTTTAAAATCTTTCCATTCAGGGAATATTGTTACCGTT, experimental (DBTBS), PMID 9555886, 10503549
- lonB (BSU_28210), spore-specific ATP-dependent protease LonB: site AAAAACGTTTATTCCCGTCTTCTATGGGAGATACTAGCAATCAGAGGAA, experimental (DBTBS), PMID 11325926
Operon starting at BSU_15310
  - sigG (BSU_15330), RNA polymerase sporulation-specific sigma factor (sigma-G): site GCAGTGCATATTTTTCCCACCCAAGGAGATACTTAACGTTGTACAGCAGCTCC, experimental (DBTBS), PMID 1902213
- spoIIQ (BSU_36550), forespore protein required for alternative engulfment: site AGGTTGTATATATTTTCAGAAAAGTGTTCAGAATGTTGCTGAGGTGATGAAACAATGAGAGAGGAAG, experimental (DBTBS), PMID 11371526, 9140963
- spoIIR (BSU_36970), regulator signal of pro-sigma(E) spoIIGA endopeptidase (stage II sporulation): site CACGTTTATCCCAGGCTCTCCTTGTCCATAATAGGGCTAGA, experimental (DBTBS), PMID 7892217
Operon starting at BSU_08510
  - yfhD (BSU_08490), hypothetical protein: experimental (DBTBS), PMID 12480901
- yhcM (BSU_09140), expressed protein of unknown function: experimental (DBTBS), PMID 12480901
- yhfW (BSU_10390), putative oxidoreductase with Rieske [2Fe-2S] center: site CTATGTATGAAAAGATAGAATATGGAAAAATTAAGAATAAATCTGATTGGAGGTATAACGGCTTG, experimental (DBTBS), PMID 16497325
- yphA (BSU_22860), conserved membrane protein of unknown function: experimental (DBTBS), PMID 8759874
Operon starting at BSU_24490
  - yqhQ (BSU_24490), hypothetical protein: site GCGAGTAAAATTTGAAAATAACGGGTATAATGCATGTAGGAAAAGCAAG, experimental (DBTBS), PMID 16497325
- ywnJ (BSU_36540), putative integral inner membrane protein: site AACAGTCTTAATGAAGAAAACGTCTATCCTTGTGATGGGC, experimental (DBTBS), PMID 16497325
